An enzyme class
Reactions measured:
- H2O + Oxidized thioredoxin + dGDP <-> GDP + Reduced thioredoxin
- H2O + dADP + Oxidized thioredoxin <-> ADP + Reduced thioredoxin
- H2O + Oxidized thioredoxin + dUDP <-> UDP + Reduced thioredoxin
- H2O + Oxidized thioredoxin + dCDP <-> CDP + Reduced thioredoxin
- H2O + Oxidized thioredoxin + Deoxynucleoside diphosphate <-> Reduced thioredoxin + NDP
- CDP + Reduced glutaredoxin <-> H2O + dCDP + Oxidized glutaredoxin
- CDP + 1,4-Dithiothreitol <-> H2O + dCDP + Oxidized dithiothreitol
- CTP + 1,4-Dithiothreitol <-> H2O + dCTP + Oxidized dithiothreitol

EC 1.17.4.1, ribonucleoside-diphosphate reductase (SABIO-RK enzyme)
Other names: 2'-deoxyribonucleoside-diphosphate:thioredoxin-disulfide 2'-oxidoreductase; ribonucleotide reductase; CDP reductase; ribonucleoside diphosphate reductase; UDP reductase; ADP reductase; nucleoside diphosphate reductase; ribonucleoside 5'-diphosphate reductase; ribonucleotide diphosphate reductase; 2'-deoxyribonucleoside-diphosphate:oxidized-thioredoxin 2'-oxidoreductase; RR
Class: Oxidoreductases > Acting on -CH(2) groups > With a disulfide as acceptor